ATP17 (SGD:S000002785)
GO-CAM causal activity model. Organism: Saccharomyces cerevisiae S288C.

Annotated activities:
- ATP17 acts in proton motive force-driven ATP synthesis [mutant phenotype: PMID 9288937]
Other statements:
- ATP17 (contributes to ATP hydrolysis activity) [direct assay: PMID 18722382]
- ATP17 (contributes to proton-transporting ATP synthase activity, rotational mechanism) [mutant phenotype: PMID 9288937]
- ATP17 (located in mitochondrion) [high throughput direct assay: PMID 16823961]
- ATP17 (part of proton-transporting ATP synthase complex) [mutant phenotype: PMID 9288937]